Data on one enzyme class from the literature (BRENDA) (part 3 of 9)
Reaction: (S)-dihydroorotate + a quinone = Orotate + a quinol

Inhibitors (-) (continued):
- 2-(4-(2-chloropyridin-3-yl)phenyl)-3-methyl-1,7-naphthyridine-4-carboxylic acid; Homo sapiens [Madak 2018]
- 2-(4-(2-chloropyridin-3-yl)phenyl)-3-methyl-6-(trifluoromethyl)-1,7-naphthyridine-4-carboxylic acid; Homo sapiens [Madak 2018]
- 2-(4-(2-chloropyridin-3-yl)phenyl)-3-methylquinoline-4-carboxylic acid; Homo sapiens [Madak 2018]
- 2-(4-(2-chloropyridin-3-yl)phenyl)-6-fluoro-3-methylquinoline-4-carboxylic acid (the compound possesses significant oral bioavailability (F = 56%) and an elimination t1/2 = 2.78 h, pharmacokinetic parameters, overview); Homo sapiens [Madak 2018]
- 2-(4-(2-chloropyridin-3-yl)phenyl)quinoline-4-carboxylic acid; Homo sapiens [Madak 2018]
- 2-(4-(2-fluoro-6-methylpyridin-3-yl)phenyl)-3-methylquinoline-4-carboxylic acid; Homo sapiens [Madak 2018]
- 2-(4-(2-fluoropyridin-3-yl)phenyl)-3-methylquinoline-4-carboxylic acid; Homo sapiens [Madak 2018]
- 2-(4-(2-fluoropyridin-3-yl)phenyl)quinoline-4-carboxylic acid; Homo sapiens [Madak 2018]
- 2-(4-(2-methoxypyridin-3-yl)phenyl)quinoline-4-carboxylic acid; Homo sapiens [Madak 2018]
- 2-(4-(2-methylpyridin-3-yl)phenyl)quinoline-4-carboxylic acid; Homo sapiens [Madak 2018]
- 2-(4-(3,5-dichlorophenoxy)-3-ethoxy-5-methyl-1H-pyrazol-1-yl)-5-ethylpyrimidine; Homo sapiens [Munier-Lehmann 2015]
- 2-(4-(4-(trifluoromethyl)pyridin-3-yl)phenyl)quinoline-4-carboxylic acid; Homo sapiens [Madak 2018]
- 2-(4-(4-methylpyridin-3-yl)phenyl)quinoline-4-carboxylic acid; Homo sapiens [Madak 2018]
- 2-(4-(6-fluoropyridin-3-yl)phenyl)quinoline-4-carboxylic acid; Homo sapiens [Madak 2018]
- 2-(4-(benzyloxy)-3-methoxyphenyl)quinoline-4-carboxylic acid; Homo sapiens [Petrovic 2020]
- 2-(4-(piperidin-1-yl)phenyl)quinoline-4-carboxylic acid; Homo sapiens [Madak 2018]
- 2-(4-(pyridazin-3-yl)phenyl)quinoline-4-carboxylic acid; Homo sapiens [Madak 2018]
- 2-(4-(pyridin-2-yl)phenyl)quinoline-4-carboxylic acid; Homo sapiens [Madak 2018]
- 2-(4-(pyridin-3-yl)phenyl)quinoline-4-carboxylic acid; Homo sapiens [Madak 2018]
- 2-(4-(pyridin-4-yl)phenyl)quinoline-4-carboxylic acid; Homo sapiens [Madak 2018]
- 2-(4-(pyrimidin-2-yl)phenyl)quinoline-4-carboxylic acid; Homo sapiens [Madak 2018]
- 2-(4-benzyl-1-(5-ethylpyrimidin-2-yl)-5-methyl-1H-pyrazol-3-yloxy)ethanol; Homo sapiens [Munier-Lehmann 2015]
- 2-(4-benzyl-3-(2-(benzyloxy)ethoxy)-5-methyl-1H-pyrazol-1-yl)-5-ethylpyrimidine; Homo sapiens [Munier-Lehmann 2015]
- 2-(4-benzyl-3-isopropoxy-5-methyl-1H-pyrazol-1-yl)-5-cyclopropylpyrimidine; Homo sapiens [Munier-Lehmann 2015]
- 2-(4-benzyl-3-isopropoxy-5-methyl-1H-pyrazol-1-yl)-5-ethylpyrimidine; Homo sapiens [Munier-Lehmann 2015]
- 2-(4-benzyl-3-methoxy-5-methyl-1H-pyrazol-1-yl)-5-cyclopropylpyrimidine; Homo sapiens [Munier-Lehmann 2015]
- 2-(4-benzyl-3-sec-butoxy-5-methyl-1H-pyrazol-1-yl)-5-cyclopropylpyrimidine; Homo sapiens [Munier-Lehmann 2015]
- 2-(4-benzyl-5-methyl-3-(pentan-3-yloxy)-1H-pyrazol-1-yl)-5-cyclopropylpyrimidine; Homo sapiens [Munier-Lehmann 2015]
- 2-(4-biphenylylcarbamoyl)-1-cyclopentene-1-carboxylic acid (i.e. MD 108, 0.5 mM, 23% of initial activity); Phytophthora infestans [Garavito 2019]
- 2-(4-biphenylylcarbamoyl)-1-cyclopentene-1-carboxylic acid (i.e. MD 108, 0.5 mM, 90% of initial activity); Solanum tuberosum [Garavito 2019]
- 2-(4-biphenylylcarbamoyl)-2-benzoic acid (i.e. MD 129, 0.5 mM, 95% of initial activity); Solanum tuberosum [Garavito 2019]
- 2-(4-butoxy-3-methoxyphenyl)quinoline-4-carboxylic acid; Homo sapiens [Petrovic 2020]
- 2-(4-chloroanilino)-3-hydroxynaphthalene-1,4-dione (2.9fold selectivity for Schistosoma mansoni over human enzyme); Homo sapiens, Schistosoma mansoni [Calil 2019]
- 2-(4-cyclohexylphenyl)quinoline-4-carboxylic acid; Homo sapiens [Madak 2018]
- 2-(4-fluoroanilino)-3-hydroxynaphthalene-1,4-dione (3fold selectivity for human over Schistosoma mansoni enzyme); Homo sapiens, Schistosoma mansoni [Calil 2019]
- 2-(4-hydroxy-3-methoxyphenyl)quinoline-4-carboxylic acid; Homo sapiens [Petrovic 2020]
- 2-(4-isobutoxy-3-methoxyphenyl)quinoline-4-carboxylic acid; Homo sapiens [Petrovic 2020]
- 2-(4-isobutylphenyl)quinoline-4-carboxylic acid; Homo sapiens [Madak 2018]
- 2-(4-isopropylphenyl)quinoline-4-carboxylic acid; Homo sapiens [Madak 2018]
- 2-(4-methylphenyl)quinoline-4-carboxylic acid; Homo sapiens [Madak 2018]
- 2-(4-morpholinophenyl)quinoline-4-carboxylic acid; Homo sapiens [Madak 2018]
- 2-(5-methyl-[1,2,4]triazolo[1,5-a]pyrimidin-7-ylamino)-benzonitrile; Plasmodium falciparum [Gujjar 2009]
- 2-([1,1'-biphenyl]-4-yl)-3-methyl-1,6-naphthyridine-4-carboxylic acid; Homo sapiens [Madak 2018]
- 2-([1,1'-biphenyl]-4-yl)-3-methyl-1,7-naphthyridine-4-carboxylic acid; Homo sapiens [Madak 2018]
- 2-([1,1'-biphenyl]-4-yl)-3-methyl-1,8-naphthyridine-4-carboxylic acid; Homo sapiens [Madak 2018]
- 2-([1,1'-biphenyl]-4-yl)-3-methyl-6-(trifluoromethyl)-1,7-naphthyridine-4-carboxylic acid; Homo sapiens [Madak 2018]
- 2-([1,1'-biphenyl]-4-yl)-3-methylquinoline-4-carboxylic acid; Homo sapiens [Madak 2018]
- 2-([1,1'-biphenyl]-4-yl)quinoline-4-carboxylic acid; Homo sapiens [Madak 2018]
- 2-([[2,3,5,6-tetrafluoro-3'-(trifluoromethoxy)biphenyl-4-yl]amino]carbonyl)cyclopent-1-ene-1-carboxylic acid (50% inhibition at 0.000007 mM); Homo sapiens [Leban 2004]
- 2-([[2-chloro-3'-(trifluoromethoxy)biphenyl-4-yl]amino]carbonyl)cyclopent-1-ene-1-carboxylic acid (50% inhibition at 0.000020 mM); Homo sapiens [Leban 2004]
- 2-([[2-chloro-4'-(dimethylamino)biphenyl-4-yl]amino]carbonyl)cyclopent-1-ene-1-carboxylic acid (50% inhibition at 0.00005 mM); Homo sapiens [Leban 2004]
- 2-([[3'-(trifluoromethoxy)-3-(trifluoromethyl)biphenyl-4-yl]amino]carbonyl)cyclopent-1-ene-1-carboxylic acid (50% inhibition at 0.000840 mM); Homo sapiens [Leban 2004]
- 2-([[3,5-difluoro-3'-(trifluoromethoxy)biphenyl-4-yl]amino]carbonyl)cyclopent-1-ene-1-carboxylic acid (50% inhibition at 0.000033 mM); Homo sapiens [Leban 2004]
- 2-([[3-chloro-3'-(trifluoromethoxy)biphenyl-4-yl]amino]carbonyl)cyclopent-1-ene-1-carboxylic acid (50% inhibition at 0.000290 mM); Homo sapiens [Leban 2004]
- 2-([[3-cyano-3'-(trifluoromethoxy)biphenyl-4-yl]amino]carbonyl)cyclopent-1-ene-1-carboxylic acid (50% inhibition at 0.000370 mM); Homo sapiens [Leban 2004]
- 2-([[3-fluoro-3'-(trifluoromethoxy)biphenyl-4-yl]amino]carbonyl)cyclopent-1-ene-1-carboxylic acid (50% inhibition at 0.00028 mM); Homo sapiens [Leban 2004]
- 2-([[3-fluoro-4'-(trifluoromethoxy)biphenyl-4-yl]amino]carbonyl)cyclopent-1-ene-1-carboxylic acid (50% inhibition at 0.00570 mM); Homo sapiens [Leban 2004]
- 2-([[3-methyl-3'-(trifluoromethoxy)biphenyl-4-yl]amino]carbonyl)cyclopent-1-ene-1-carboxylic acid (50% inhibition at 0.000150 mM); Homo sapiens [Leban 2004]
- 2-([[3-nitro-3'-(trifluoromethoxy)biphenyl-4-yl]amino]carbonyl)cyclopent-1-ene-1-carboxylic acid (50% inhibition at 0.000390 mM); Homo sapiens [Leban 2004]
- 2-([[4'-(dimethylamino)-3,5-difluorobiphenyl-4-yl]amino]carbonyl)cyclopent-1-ene-1-carboxylic acid (50% inhibition at 0.00061 mM); Homo sapiens [Leban 2004]
- 2-([[4-(1-naphthyl)-2-(trifluoromethyl)phenyl]amino]carbonyl)cyclopent-1-ene-1-carboxylic acid (50% inhibition at 0.000180 mM); Homo sapiens [Leban 2004]
- 2-[(2,3-dihydro-1,4-benzodioxin-6-yl)amino]-3-hydroxynaphthalene-1,4-dione (2fold selectivity for human over Schistosoma mansoni enzyme); Homo sapiens, Schistosoma mansoni [Calil 2019]
- 2-[(2,5-dichlorophenyl)sulfanyl]-5-ethyl[1,2,4]triazolo[1,5-a]pyrimidin-7-ol (compound has therapeutically relevant activity against human enzyme); Homo sapiens [Bedingfield 2012]
- 2-[(2,5-dichlorophenyl)sulfanyl]-5-ethyl[1,2,4]triazolo[1,5-a]pyrimidin-7-ol (no specific inhibition of Plasmodium enzyme, good inhibitor of human enzyme); Plasmodium falciparum [Bedingfield 2012]
- 2-[(2,5-dichlorophenyl)sulfanyl]-5-methyl[1,2,4]triazolo[1,5-a]pyrimidin-7-ol (compound has therapeutically relevant activity against human enzyme); Homo sapiens [Bedingfield 2012]
- 2-[(2,5-dichlorophenyl)sulfanyl]-5-methyl[1,2,4]triazolo[1,5-a]pyrimidin-7-ol (no specific inhibition of Plasmodium enzyme, good inhibitor of human enzyme); Plasmodium falciparum [Bedingfield 2012]
- 2-[(2H-1,3-benzodioxol-5-yl)amino]-3-hydroxynaphthalene-1,4-dione; Homo sapiens, Schistosoma mansoni [Calil 2019]
- 2-[(3,4-dichlorophenyl)sulfanyl]-5-methyl[1,2,4]triazolo[1,5-a]pyrimidin-7-ol; Plasmodium falciparum [Bedingfield 2012]
- 2-[(3,4-dichlorophenyl)sulfanyl]-5-methyl[1,2,4]triazolo[1,5-a]pyrimidin-7-ol (compound is less active with human enzyme but good inhibitor of Plasmodium falciparum enzyme); Homo sapiens [Bedingfield 2012]
- 2-[(4-chlorophenyl)sulfanyl]-5-methyl[1,2,4]triazolo[1,5-a]pyrimidin-7-ol; Plasmodium falciparum [Bedingfield 2012]
- 2-[(4-chlorophenyl)sulfanyl]-5-methyl[1,2,4]triazolo[1,5-a]pyrimidin-7-ol (compound is less active with human enzyme but good inhibitor of Plasmodium falciparum enzyme); Homo sapiens [Bedingfield 2012]
- 2-[(biphenyl-4-ylamino)carbonyl]cyclopent-1-ene-1-carboxylic acid (50% inhibition at 0.00041 mM); Homo sapiens [Leban 2004]
- 2-[(E)-2-(2-methylphenyl)ethenyl]quinolin-4-ol; Homo sapiens, Plasmodium falciparum [Phillips 2010]
- 2-[4-(2,3-dichlorophenyl)piperazin-1-yl]-3-hydroxynaphthalene-1,4-dione (4.1fold selectivity for Schistosoma mansoni over human enzyme); Homo sapiens, Schistosoma mansoni [Calil 2019]
- 2-[4-(4-chlorophenyl)piperazin-1-yl]-3-hydroxynaphthalene-1,4-dione (20.3fold selectivity for Schistosoma mansoni over human enzyme); Homo sapiens, Schistosoma mansoni [Calil 2019]
- 2-[[(2',3,5-trifluorobiphenyl-4-yl)amino]carbonyl]cyclopent-1-ene-1-carboxylic acid (50% inhibition at 0.000045 mM); Homo sapiens [Leban 2004]
- 2-[[(2'-chloro-3,5-difluorobiphenyl-4-yl)amino]carbonyl]cyclopent-1-ene-1-carboxylic acid (50% inhibition at 0.000018 mM); Homo sapiens [Leban 2004]
- 2-[[(2'-chlorobiphenyl-4-yl)amino]carbonyl]cyclopent-1-ene-1-carboxylic acid (50% inhibition at 0.000225 mM); Homo sapiens [Leban 2004]
- 2-[[(2,3,5,6-tetrafluoro-2'-methoxybiphenyl-4-yl)amino]carbonyl]cyclopent-1-ene-1-carboxylic acid (50% inhibition at 0.000008 mM); Homo sapiens [Leban 2004]
- 2-[[(3'-ethoxy-3,5-difluorobiphenyl-4-yl)amino]carbonyl]cyclopent-1-ene-1-carboxylic acid (50% inhibition at 0.000017 mM); Homo sapiens [Leban 2004]
- 2-[[(3,3'-dimethoxybiphenyl-4-yl)amino]carbonyl]cyclopent-1-ene-1-carboxylic acid (50% inhibition at 0.000170 mM); Homo sapiens [Leban 2004]
- 2-[[(3,5-difluoro-2',4'-dimethoxybiphenyl-4-yl)amino]carbonyl]cyclopent-1-ene-1-carboxylic acid (50% inhibition at 0.000090 mM); Homo sapiens [Leban 2004]
- 2-[[(3,5-difluoro-2'-methoxybiphenyl-4-yl)amino]carbonyl]cyclopent-1-ene-1-carboxylic acid (50% inhibition at 0.000042 mM); Homo sapiens [Leban 2004]
- 2-[[(3-chloro-2'-methoxybiphenyl-4-yl)amino]carbonyl]cyclopent-1-ene-1-carboxylic acid (50% inhibition at 0.000310 mM); Homo sapiens [Leban 2004]
- 2-[[(3-chloro-4'-methoxybiphenyl-4-yl)amino]carbonyl]cyclopent-1-ene-1-carboxylic acid (50% inhibition at 0.00840 mM); Homo sapiens [Leban 2004]
- 2-[[(3-fluoro-3'-hydroxybiphenyl-4-yl)amino]carbonyl]cyclopent-1-ene-1-carboxylic acid (50% inhibition at 0.000610 mM); Homo sapiens [Leban 2004]
- 2-[[(3-fluoro-4'-methoxybiphenyl-4-yl)amino]carbonyl]cyclopent-1-ene-1-carboxylic acid (50% inhibition at 0.00170 mM); Homo sapiens [Leban 2004]
- 2-[[(4'-bromo-2-chlorobiphenyl-4-yl)amino]carbonyl]cyclopent-1-ene-1-carboxylic acid (50% inhibition at 0.000070 mM); Homo sapiens [Leban 2004]
- 2-[[(4'-bromo-3-chlorobiphenyl-4-yl)amino]carbonyl]cyclopent-1-ene-1-carboxylic acid (50% inhibition at 0.002900 mM); Homo sapiens [Leban 2004]
- 2-[[(4'-bromo-3-fluorobiphenyl-4-yl)amino]carbonyl]cyclopent-1-ene-1-carboxylic acid (50% inhibition at 0.000735 mM); Homo sapiens [Leban 2004]
- 2-[[(4-chlorophenyl)methyl]sulfanyl]-5-methyl[1,2,4]triazolo[1,5-a]pyrimidin-7(4H)-one; Plasmodium falciparum [Stocks 2014]
- 2-anilino-3-hydroxynaphthalene-1,4-dione; Homo sapiens, Schistosoma mansoni [Calil 2019]
- 2-chloro-3-(methylamino)naphthalene-1,4-dione; Homo sapiens, Schistosoma mansoni [Calil 2019]
- 2-cyano-3-(9-ethyl-9H-carbazol-3-ylamino)acrylic acid ethyl ester (IC50: 0.00044 mM); Plasmodium falciparum [Heikkilä 2007]
- 2-cyano-3-(9-ethyl-9H-carbazol-3-ylamino)acrylic acid ethyl ester (IC50: 0.491 mM); Homo sapiens [Heikkilä 2007]
- 2-cyano-3-cyclopropyl-3-hydroxy-N-[4'-(cyano)phenyl]-propenamide (50% inhibition at 0.0.00035 mM, N-terminally truncated protein); Homo sapiens [Baldwin 2002]
- 2-cyano-3-cyclopropyl-3-hydroxy-N-[4'-(cyano)phenyl]-propenamide (50% inhibition at 0.712 mM, N-terminally truncated protein); Plasmodium falciparum [Baldwin 2002]
- 2-cyano-3-cyclopropyl-3-hydroxy-N-[4'-(nitro)phenyl]-propenamide (50% inhibition at 0.00025 mM, N-terminally truncated protein); Homo sapiens [Baldwin 2002]
- 2-cyano-3-cyclopropyl-3-hydroxy-N-[4'-(nitro)phenyl]-propenamide (50% inhibition at 0.543 mM, N-terminally truncated protein); Plasmodium falciparum [Baldwin 2002]
- 2-cyano-3-cyclopropyl-3-hydroxy-N-[4'-(trifluoromethyl)phenyl]-propenamide (50% inhibition at 0.00019 mM, N-terminally truncated protein); Homo sapiens [Baldwin 2002]
- 2-cyano-3-cyclopropyl-3-hydroxy-N-[4'-(trifluoromethyl)phenyl]-propenamide (50% inhibition at 1.08 mM, N-terminally truncated protein); Plasmodium falciparum [Baldwin 2002]
- 2-cyano-3-hydroxy-N-(2',3,3'-trichlorobiphenyl-4-yl)but-2-enamide; Toxoplasma gondii [Hortua Triana 2012]
- 2-hydroxy-3-(3-methylbutyl)naphthalene-1,4-dione (30.8fold selectivity for Schistosoma mansoni over human enzyme); Homo sapiens, Schistosoma mansoni [Calil 2019]
- 2-hydroxy-3-(4-methoxyanilino)naphthalene-1,4-dione; Homo sapiens, Schistosoma mansoni [Calil 2019]
- 2-hydroxy-3-(4-phenylpiperazin-1-yl)naphthalene-1,4-dione (9.6fold selectivity for Schistosoma mansoni over human enzyme); Homo sapiens, Schistosoma mansoni [Calil 2019]
- 2-hydroxy-3-[3-(trifluoromethyl)anilino]naphthalene-1,4-dione; Homo sapiens, Schistosoma mansoni [Calil 2019]
- 2-hydroxy-3-[4-(4-nitrophenyl)piperazin-1-yl]naphthalene-1,4-dione; Homo sapiens, Schistosoma mansoni [Calil 2019]
- 2-hydroxyethylidene-cyano acetic acid 4-trifluoromethyl anilide (A177-1726, active derivative of human inhibitor leflunomide); Toxoplasma gondii [Hortua Triana 2012]
- 2-hydroxyethylidene-cyanoacetic acid 4-trifluoromethyl anilide (A77 1726, active metabolite of leflumonide); Homo sapiens [Knecht 1996, Davis 1996]
- 2-hydroxyethylidene-cyanoacetic acid 4-trifluoromethyl anilide (anti-proliferative effect of A77 1726 is mediated by inhibition of enzyme); Homo sapiens [Bruneau 1998]
- 2-hydroxyethylidene-cyanoacetic acid 4-trifluoromethyl anilide (inbibits by interference with the transfer of electrons from flavin to quinone); Homo sapiens [Bader 1998]
- 2-hydroxyethylidene-cyanoacetic acid 4-trifluoromethyl anilide (noncompetitive versus ubiquinone, uncompetitive versus dihydroorotate, study of kinetics); Homo sapiens [McLean 2001]
- 2-methyl-3-nitro-N-[3-(trifluoromethyl)phenyl]benzamide (50% inhibition at 0.00008 mM, wild type, 0.00037 mM, mutant R265A, 0.120, mutant H185A); Plasmodium falciparum [Baldwin 2005]
- 2-methyl-N-1-naphthyl-3-nitrobenzamide (50% inhibition at 0.00008 mM, wild type, 0.00048 mM, mutant R265A, 0.180, mutant H185A); Plasmodium falciparum [Baldwin 2005]
- 2-methylcyclohexa-2,5-diene-1,4-dione; Schistosoma mansoni [Calil 2019]
- 2-tert-butylcyclohexa-2,5-diene-1,4-dione; Schistosoma mansoni [Calil 2019]
- 3-(3,4-dihydro-2H-pyrimido[1,2-b][1,2]benzothiazol-9-yl)phenol (IC50 value for human enzyme above 0.0045 mM); Plasmodium falciparum [Hartuti 2021]
- 3-(3-methylbut-2-en-1-yl)-1,4-dioxo-1,4-dihydronaphthalen-2-yl 4-methylbenzene-1-sulfonate (4.0fold selectivity for human over Schistosoma mansoni enzyme); Homo sapiens, Schistosoma mansoni [Calil 2019]
- 3-(4-benzyl-1-(5-ethylpyrimidin-2-yl)-5-methyl-1H-pyrazol-3-yloxy)-N,N-dimethylpropan-1-amine; Homo sapiens [Munier-Lehmann 2015]
- 3-hydroxy-2-(3,3-dichloroallyl)-1,4-naphthoquinone (50% inhibition at 0.000065 mM, i. e. dichloroallyl lawsone, N-terminally truncated protein); Homo sapiens [Baldwin 2002]
- 3-hydroxy-2-(3,3-dichloroallyl)-1,4-naphthoquinone (50% inhibition at 0.220 mM, i. e. dichloroallyl lawsone, N-terminally truncated protein); Plasmodium falciparum [Baldwin 2002]
- 4-(3,4-dihydro-2H-pyrimido[1,2-b][1,2]benzothiazol-9-yl)phenol (IC50 value for human enzyme above 0.0045 mM); Plasmodium falciparum [Hartuti 2021]
- 4-(5-methyl-[1,2,4]triazolo[1,5-a]pyrimidin-7-ylamino)-2-trifluoromethylbenzonitrile; Plasmodium falciparum [Gujjar 2009]
- 4-(6-imino-3,4-dihydro-2H,6H-pyrimido[1,2-c][1,3]benzothiazin-9-yl)benzamide (IC50 value for human enzyme above 0.0045 mM); Plasmodium falciparum [Hartuti 2021]
- 4-[(5-methyl[1,2,4]triazolo[1,5-a]pyrimidin-7-yl)amino]-2-(trifluoromethyl)benzonitrile; Plasmodium falciparum [Ojha 2010]
- 4-benzyl-1-(5-cyclopropylpyrimidin-2-yl)-5-methyl-1H-pyrazol-3-ol; Homo sapiens [Munier-Lehmann 2015]
- 4-benzyl-1-(5-ethylpyrimidin-2-yl)-5-methyl-1H-pyrazol-3-ol; Homo sapiens [Munier-Lehmann 2015]
- 4-pentyl-1,3,4,10-tetrahydroacridin-9(2H)-one; Plasmodium berghei, Plasmodium falciparum, Plasmodium vivax, Homo sapiens [Patel 2008, Phillips 2010]
- 5,6-dimethyl-N-(naphthalen-2-yl)[1,2,4]triazolo[1,5-a]pyrimidin-7-amine; Homo sapiens, Plasmodium falciparum [Phillips 2010]
- 5-(1H-benzimidazol-1-yl)-N-propylthiophene-2-carboxamide; Homo sapiens, Plasmodium falciparum [Phillips 2010]
- 5-(1H-indol-1-yl)-N-propylthiophene-2-carboxamide; Homo sapiens, Plasmodium falciparum [Phillips 2010]
- 5-(2-methyl-1H-benzimidazol-1-yl)-N-propylthiophene-2-carboxamide; Homo sapiens, Plasmodium falciparum [Phillips 2010]
- 5-(2-methyl-1H-indol-1-yl)-N-propylthiophene-2-carboxamide; Plasmodium berghei, Plasmodium falciparum, Plasmodium vivax, Homo sapiens [Patel 2008, Phillips 2010]
- 5-(4-cyano-2-methyl-1H-benzimidazol-1-yl)-N-cyclopropylthiophene-2-carboxamide; Plasmodium falciparum [Stocks 2014]
- 5-(4-methylpiperazin-1-yl)-N-propylthiophene-2-carboxamide; Homo sapiens, Plasmodium falciparum [Phillips 2010]
- 5-(piperidin-1-yl)-N-propylthiophene-2-carboxamide; Homo sapiens, Plasmodium falciparum [Phillips 2010]
- 5-aminoorotate; Plasmodium falciparum [Krungkrai 1995]
- 5-bromo-2-(4-(2,6-difluorophenoxy)-3-isopropoxy-5-methyl-1H-pyrazol-1-yl)pyrimidine; Homo sapiens [Munier-Lehmann 2015]
- 5-bromoorotate; Plasmodium falciparum [Krungkrai 1995]
- 5-cyclopropyl-2-(4-(2,6-difluorophenoxy)-3-isopropoxy-5-methyl-1H-pyrazol-1-yl)pyrimidine; Homo sapiens [Munier-Lehmann 2015]
- 5-cyclopropyl-2-(4-(2-fluorobenzyl)-3-isopropoxy-5-methyl-1H-pyrazol-1-yl)pyrimidine; Homo sapiens [Munier-Lehmann 2015]
- 5-ethyl-2-(3-isopropoxy-4-(2-methoxybenzyl)-5-methyl-1H-pyrazol-1-yl)pyrimidine; Homo sapiens [Munier-Lehmann 2015]
- 5-ethyl-2-(3-isopropoxy-4-(3-methoxybenzyl)-5-methyl-1H-pyrazol-1-yl)pyrimidine; Homo sapiens [Munier-Lehmann 2015]
- 5-ethyl-2-(3-isopropoxy-4-(4-methoxybenzyl)-5-methyl-1H-pyrazol-1-yl)pyrimidine; Homo sapiens [Munier-Lehmann 2015]
- 5-ethyl-2-(4-(2-fluorobenzyl)-3-isopropoxy-5-methyl-1H-pyrazol-1-yl)pyrimidine; Homo sapiens [Munier-Lehmann 2015]
- 5-ethyl-2-(4-(2-fluorophenoxy)-3-isopropoxy-5-methyl-1H-pyrazol-1-yl)pyrimidine; Homo sapiens [Munier-Lehmann 2015]
- 5-ethyl-2-(4-(3-fluorobenzyl)-3-isopropoxy-5-methyl-1H-pyrazol-1-yl)pyrimidine; Homo sapiens [Munier-Lehmann 2015]
- 5-ethyl-2-(4-(3-fluorophenoxy)-3-isopropoxy-5-methyl-1H-pyrazol-1-yl)pyrimidine; Homo sapiens [Munier-Lehmann 2015]
- 5-ethyl-2-(4-(4-fluorobenzyl)-3-isopropoxy-5-methyl-1H-pyrazol-1-yl)pyrimidine; Homo sapiens [Munier-Lehmann 2015]
- 5-ethyl-2-(4-(4-fluorophenoxy)-3-isopropoxy-5-methyl-1H-pyrazol-1-yl)pyrimidine; Homo sapiens [Munier-Lehmann 2015]
- 5-ethyl-N-(naphthalen-2-yl)[1,2,4]triazolo[1,5-a]pyrimidin-7-amine; Homo sapiens, Plasmodium falciparum [Phillips 2010]
- 5-Fluoroorotate; Plasmodium falciparum [Krungkrai 1995]
- 5-iodoorotate; Plasmodium falciparum [Krungkrai 1995]
- 5-methoxy-2-[(4-phenoxyphenyl)amino]benzoic acid; Homo sapiens [Walse 2008]
- 5-methyl-2-(4-(2,6-difluorophenoxy)-3-isopropoxy-5-methyl-1H-pyrazol-1-yl)pyrimidine; Homo sapiens [Munier-Lehmann 2015]
- 5-methyl-7-(naphthalen-2-yloxy)[1,2,4]triazolo[1,5-a]pyrimidine; Homo sapiens, Plasmodium falciparum [Phillips 2010]
- 5-methyl-7-(naphthalen-2-ylsulfanyl)[1,2,4]triazolo[1,5-a]pyrimidine; Homo sapiens, Plasmodium falciparum [Phillips 2010]
- 5-methyl-N-(2,3,4-trifluorophenyl)[1,2,4]triazolo[1,5-a]pyrimidin-7-amine; Plasmodium falciparum [Ojha 2010]
- 5-methyl-N-(2,4,5-trifluorophenyl)[1,2,4]triazolo[1,5-a]pyrimidin-7-amine; Plasmodium falciparum [Ojha 2010]
- 5-methyl-N-(3-methylphenyl)[1,2,4]triazolo[1,5-a]pyrimidin-7-amine; Plasmodium falciparum [Ojha 2010]
- 5-methyl-N-(4-methylphenyl)[1,2,4]triazolo[1,5-a]pyrimidin-7-amine; Plasmodium falciparum [Ojha 2010]
- 5-methyl-N-(4-nitrophenyl)[1,2,4]triazolo[1,5-a]pyrimidin-7-amine; Plasmodium falciparum [Ojha 2010]
- 5-methyl-N-(naphthalen-2-yl)[1,2,4]triazolo[1,5-a]pyrimidin-7-amine; Homo sapiens, Plasmodium falciparum [Phillips 2010]
- 5-methyl-N-(naphthalen-2-yl)[1,2,4]triazolo[1,5-a]pyrimidin-7-amine (i.e. DSM1); Plasmodium falciparum [Deng 2009]
- 5-methyl-N-[3-(trifluoromethyl)phenyl][1,2,4]triazolo[1,5-a]pyrimidin-7-amine; Plasmodium falciparum [Ojha 2010]
- 5-methyl-N-[4-(trifluoromethoxy)phenyl][1,2,4]triazolo[1,5-a]pyrimidin-7-amine; Plasmodium falciparum [Ojha 2010]
- 5-methyl-N-[4-(trifluoromethyl)phenyl]-1,2-oxazole-4-carboxamide; Homo sapiens [Madak 2018]
- 5-methyl-N-[4-(trifluoromethyl)phenyl][1,2,4]triazolo[1,5-a]pyrimidin-7-amine; Plasmodium falciparum, Homo sapiens [Ojha 2010, Phillips 2010]
- 5-methyl-N-[4-(trifluoromethyl)phenyl][1,2,4]triazolo[1,5-a]pyrimidin-7-amine (i.e. DSM74); Plasmodium falciparum [Deng 2009]
- 5-methyl-N-[4-methyl-3-(trifluoromethyl)phenyl][1,2,4]triazolo[1,5-a]pyrimidin-7-amine; Plasmodium falciparum [Ojha 2010]
- 5-Methylorotate; Plasmodium falciparum, Bos taurus [Krungkrai 1995, Hines 1986]
- 6-chloro-2-(2'-fluorobiphenyl-4-yl)quinoline-4-carboxylic acid; Homo sapiens [Walse 2008]
- 6-chloro-2-(4-(2-chloro-6-methylpyridin-3-yl)phenyl)-3-methylquinoline-4-carboxylic acid; Homo sapiens [Madak 2018]
- 6-chloro-2-(4-(2-chloropyridin-3-yl)phenyl)-3-methylquinoline-4-carboxylic acid; Homo sapiens [Madak 2018]
- 6-chloro-2-(4-(2-fluoropyridin-3-yl)phenyl)-3-methylquinoline-4-carboxylic acid; Homo sapiens [Madak 2018]
- 6-fluoro-2-(2'-fluoro[1,1'-biphenyl]-4-yl)-3-methylquinoline-4-carboxylic acid; Homo sapiens [Madak 2018]
- 6-fluoro-2-(4-(2-fluoro-6-methylpyridin-3-yl)phenyl)-3-methylquinoline-4-carboxylic acid; Homo sapiens [Madak 2018]
- 6-fluoro-2-(4-(2-fluoropyridin-3-yl)phenyl)-3-methylquinoline-4-carboxylic acid; Homo sapiens [Madak 2018]
- 6-fluoro-2-[2-methyl-4-phenoxy-5-(propan-2-yl)phenyl]quinoline-4-carboxylic acid (i.e. C44); Homo sapiens [Petrovic 2020]
- 6-methyl-N-phenyl-3aH-inden-4-amine; Homo sapiens, Plasmodium falciparum [Phillips 2010]
- 7-methyl-N-(naphthalen-2-yl)[1,2,4]triazolo[1,5-a]pyridin-5-amine; Plasmodium falciparum [Stocks 2014]
- 7-methyl-N-(naphthalen-2-yl)imidazo[1,2-a]pyrimidin-5-amine; Plasmodium falciparum [Stocks 2014]
- 8-(1,3,3a,4-tetrahydro-2-benzofuran-4-yl)-3,4-dihydro-2H-pyrimido[1,2-b][1,2]benzothiazole (IC50 value for human enzyme above 0.0045 mM); Plasmodium falciparum [Hartuti 2021]
- 8-(1,8a-dihydronaphthalen-1-yl)-3,4-dihydro-2H-pyrimido[1,2-b][1,2]benzothiazole (IC50 value for human enzyme above 0.0045 mM); Plasmodium falciparum [Hartuti 2021]
- 8-(oxolan-2-yl)-3,4-dihydro-2H-pyrimido[1,2-b][1,2]benzothiazole (IC50 value for human enzyme above 0.0045 mM); Plasmodium falciparum [Hartuti 2021]
- 8-(pyridin-3-yl)-3,4-dihydro-2H-pyrimido[1,2-b][1,2]benzothiazole (IC50 value for human enzyme above 0.0045 mM); Plasmodium falciparum [Hartuti 2021]
- 8-(thiolan-3-yl)-3,4-dihydro-2H-pyrimido[1,2-b][1,2]benzothiazole (IC50 value for human enzyme above 0.0045 mM); Plasmodium falciparum [Hartuti 2021]
- 9-(1-benzofuran-2-yl)-3,4-dihydro-2H,6H-pyrimido[1,2-c][1,3]benzothiazin-6-imine (IC50 value for human enzyme above 0.0045 mM); Plasmodium falciparum [Hartuti 2021]
- 9-(2,3-dihydro-1,4-benzodioxin-6-yl)-3,4-dihydro-2H,6H-pyrimido[1,2-c][1,3]benzothiazin-6-imine (IC50 value for human enzyme above 0.0045 mM); Plasmodium falciparum [Hartuti 2021]
- 9-(2-methoxyphenyl)-3,4-dihydro-2H-pyrimido[1,2-b][1,2]benzothiazole (IC50 value for human enzyme above 0.0045 mM); Plasmodium falciparum [Hartuti 2021]
- 9-(2-nitrophenyl)-3,4-dihydro-2H-pyrimido[1,2-b][1,2]benzothiazole (IC50 value for human enzyme above 0.0045 mM); Plasmodium falciparum [Hartuti 2021]
- 9-(2H-1,3-benzodioxol-5-yl)-3,4-dihydro-2H,6H-pyrimido[1,2-c][1,3]benzothiazin-6-imine (IC50 value for human enzyme above 0.0045 mM); Plasmodium falciparum [Hartuti 2021]
- 9-(3-ethylphenyl)-3,4-dihydro-2H,6H-pyrimido[1,2-c][1,3]benzothiazin-6-imine (IC50 value for human enzyme above 0.0045 mM); Plasmodium falciparum [Hartuti 2021]
- 9-(4-nitrophenyl)-3,4-dihydro-2H-pyrimido[1,2-b][1,2]benzothiazole (IC50 value for human enzyme above 0.0045 mM); Plasmodium falciparum [Hartuti 2021]
- 9-(4-phenoxyphenyl)-3,4-dihydro-2H,6H-pyrimido[1,2-c][1,3]benzothiazin-6-imine (IC50 value for human enzyme above 0.0045 mM); Plasmodium falciparum [Hartuti 2021]
- 9-(isoquinolin-6-yl)-3,4-dihydro-2H,6H-pyrimido[1,2-c][1,3]benzothiazin-6-imine (IC50 value for human enzyme above 0.0045 mM); Plasmodium falciparum [Hartuti 2021]
- 9-(naphthalen-1-yl)-3,4-dihydro-2H,6H-pyrimido[1,2-c][1,3]benzothiazin-6-imine (IC50 value for human enzyme above 0.0045 mM); Plasmodium falciparum [Hartuti 2021]
- 9-(naphthalen-2-yl)-3,4-dihydro-2H,6H-pyrimido[1,2-c][1,3]benzothiazin-6-imine (IC50 value for human enzyme above 0.0045 mM); Plasmodium falciparum [Hartuti 2021]
- 9-[(E)-2-phenylethenyl]-3,4-dihydro-2H,6H-pyrimido[1,2-c][1,3]benzothiazin-6-imine (IC50 value for human enzyme above 0.0045 mM); Plasmodium falciparum [Hartuti 2021]
- 9-[3-[(propan-2-yl)oxy]phenyl]-3,4-dihydro-2H,6H-pyrimido[1,2-c][1,3]benzothiazin-6-imine (IC50 value for human enzyme above 0.0045 mM); Plasmodium falciparum [Hartuti 2021]
- 9-[4-(methylsulfanyl)phenyl]-3,4-dihydro-2H,6H-pyrimido[1,2-c][1,3]benzothiazin-6-imine (IC50 value for human enzyme above 0.0045 mM); Plasmodium falciparum [Hartuti 2021]
- 9-[4-(trifluoromethoxy)phenyl]-3,4-dihydro-2H,6H-pyrimido[1,2-c][1,3]benzothiazin-6-imine (IC50 value for human enzyme above 0.0045 mM); Plasmodium falciparum [Hartuti 2021]
- 9-phenyl-3,4-dihydro-2H,6H-pyrimido[1,2-c][1,3]benzothiazin-6-imine (IC50 value for human enzyme above 0.0045 mM); Plasmodium falciparum [Hartuti 2021]
- 9-phenyl-3,4-dihydro-2H-pyrimido[1,2-b][1,2]benzothiazole (IC50 value for human enzyme above 0.0045 mM); Plasmodium falciparum [Hartuti 2021]
- [2-fluoro-2',5'-dimethyl-4'-[6-(3-methyl-2-butenyloxy)pyridin-3-yl]biphenyl-4-yl]-(3-methyl-2-butenyl)amine (i.e. S-2678, suppresses immunoglobulin production in human peripheral blood mononuclear cells in vitro, with little or no inhibition of cell proliferation); Homo sapiens [Deguchi 2008]
- [2-fluoro-2',5'-dimethyl-4'-[6-(3-methyl-2-butenyloxy)pyridin-3-yl]biphenyl-4-yl]-(3-methyl-2-butenyl)amine (i.e. S-2678, suppresses immunoglobulin production in mouse B cells in vitro, with little or no inhibition of cell proliferation, probably through inhibition of class switch recombination in the immunoglobulin heavy chain loci in B cells. In vivo antibody production induced by systemic immunization with ovalbumin is dramatically suppressed by oral administration of S-2678, without any toxicological signs. S-2678 does not affect T-cell activation in vitro, and cytokine production induced by intravenous anti-CD3 antibody in mice. S-2678 does not affect host defense in a mouse model of Candida infection, whereas leflunomide severely impaires it); Mus musculus [Deguchi 2008]
- [4-(6-imino-3,4-dihydro-2H,6H-pyrimido[1,2-c][1,3]benzothiazin-9-yl)phenyl](4-[[(prop-2-yn-1-yl)oxy]methyl]phenyl)methanone (IC50 value for human enzyme above 0.0045 mM); Plasmodium falciparum [Hartuti 2021]
- [[3-(3-methylbut-2-en-1-yl)-1,4-dioxo-1,4-dihydronaphthalen-2-yl]oxy]acetonitrile; Homo sapiens, Schistosoma mansoni [Calil 2019]
- A77 1726; Homo sapiens, Rattus norvegicus [Bader 1998]
- A77 1726 (active metabolite of leflunomide); Homo sapiens [Bruneau 1998]
- A77 1726 (active metabolite of the anti-rheumatic drug leflunomide); Homo sapiens, Mus musculus [Deguchi 2008]
- A77 1726 (inhibits cell growth in multiple myeloma cell lines at clinically achievable concentrations by induction of apoptosis. Inhibition of cell growth is partly due to inhibition of multiple myeloma cell proliferation. A77 1726 shows synergistic and additive activity together with genotoxic agents melphalan, treosulfan, and doxorubicin); Homo sapiens [Baumann 2009]
- A77 1726 (malononitrilamide, 50% inhibition at 18-773 nM); Homo sapiens, Mus musculus, Rattus norvegicus [Ullrich 2001]
- A77-1726 (0.5 mM, 14% of initial activity, inhibits the growth of Phytophthora infestans); Phytophthora infestans [Garavito 2019]
- A77-1726 (0.5 mM, 97% of initial activity); Solanum tuberosum [Garavito 2019]
- A77-1726 (50% inhibition at 0.00045 mM, wild-type, 0.00033 mM, DELTA2-21 mutant, 0.00031 mM, DELTA22-37 mutant, 0.00036 mM, DELTA2-37 mutant); Drosophila melanogaster [Loffler 2002]
- A77-1726 (potent inhibitor); Plasmodium falciparum [Stocks 2014]
- alloxan (0.5 mM, 74% of initial activity); Solanum tuberosum [Garavito 2019]
- ametoctradin (0.5 mM, 41% of initial activity); Phytophthora infestans [Garavito 2019]
- ametoctradin (0.5 mM,102% of initial activity); Solanum tuberosum [Garavito 2019]

Enzyme: EC 1.3.5.2: dihydroorotate dehydrogenase (quinone).

References:
[Bruneau 1998] Bruneau, J.M.; Yea, C.M.; Spinella-Jaegle, S.; Fudali, C.; Woodward, K.; Robson, P.A.; Sautes, C.; Westwood, R.; Kuo, E.A.; Williamson, R.A.; Ruuth, E. Purification of human dihydro-orotate dehydrogenase and its inhibition by A77 1726, the active metabolite of leflunomide (1998), Biochem. J., 336, 299-303.
[Ullrich 2001] Ullrich, A.; Knecht, W.; Fries, M.; Loffler, M. Recombinant expression of N-terminal truncated mutants of the membrane bound mouse, rat and human flavoenzyme dihydroorotate dehydrogenase. A versatile tool to rate inhibitor effects? (2001), Eur. J. Biochem., 268, 1861-1868.
[Bader 1998] Bader, B.; Knecht, W.; Fries, M.; Loffler, M. Expression, purification, and characterization of histidine-tagged rat and human flavoenzyme dihydroorotate dehydrogenase (1998), Protein Expr. Purif., 13, 414-422.
[Krungkrai 1995] Krungkrai, J. Purification, characterization and localization of mitochondrial dihydroorotate dehydrogenase in Plasmodium falciparum, human malaria parasite (1995), Biochim. Biophys. Acta, 1243, 351-360.
[Hines 1986] Hines, V.; Keys, L.D.; Johnston, M. Purification and properties of the bovine liver mitochondrial dihydroorotate dehydrogenase [published erratum appears in J Biol Chem 1987 Nov 5;262(31):15322] (1986), J. Biol. Chem., 261, 11386-11392.
[Knecht 1996] Knecht, W.; Bergjohann, U.; Gonski, S.; Kirschbaum, B.; Loffler, M. Functional expression of a fragment of human dihydroorotate dehydrogenase by means of the baculovirus expression vector system, and kinetic investigation of the purified recombinant enzyme (1996), Eur. J. Biochem., 240, 292-301.
[Davis 1996] Davis, J.P.; Cain, G.A.; Pitts, W.J.; Magolda, R.L.; Copeland, R.A. The immunosuppressive metabolite of leflunomide is a potent inhibitor of human dihydroorotate dehydrogenase (1996), Biochemistry, 35, 1270-1273.
[McLean 2001] McLean, J.E.; Neidhardt, E.A.; Grossman, T.H.; Hedstrom, L. Multiple inhibitor analysis of the brequinar and leflunomide binding sites on human dihydroorotate dehydrogenase (2001), Biochemistry, 40, 2194-2200.
[Leban 2004] Leban, J.; Saeb, W.; Garcia, G.; Baumgartner, R.; Kramer, B. Discovery of a novel series of DHODH inhibitors by a docking procedure and QSAR refinement (2004), Bioorg. Med. Chem. Lett., 14, 55-58.
[Loffler 2002] Loffler, M.; Knecht, W.; Rawls, J.; Ullrich, A.; Dietz, C. Drosophila melanogaster dihydroorotate dehydrogenase: the N-terminus is important for biological function in vivo but not for catalytic properties in vitro (2002), Insect Biochem. Mol. Biol., 32, 1159-1169.
[Baldwin 2002] Baldwin, J.; Farajallah, A.M.; Malmquist, N.A.; Rathod, P.K.; Phillips, M.A. Malarial dihydroorotate dehydrogenase. Substrate and inhibitor specificity (2002), J. Biol. Chem., 277, 41827-41834.
[Baldwin 2005] Baldwin, J.; Michnoff, C.H.; Malmquist, N.A.; White, J.; Roth, M.G.; Rathod, P.K.; Phillips, M.A. High-throughput screening for potent and selective inhibitors of Plasmodium falciparum dihydroorotate dehydrogenase (2005), J. Biol. Chem., 280, 21847-21853.
[Heikkilä 2007] Heikkilä, T.; Ramsey, C.; Davies, M.; Galtier, C.; Stead, A.M.W.; Johnson, A.P.; Fishwick, C.W.G.; Boa, A.N.; McConkey, G.A. Design and synthesis of potent inhibitors of the malaria parasite dihydroorotate dehydrogenase (2007), J. Med. Chem., 50, 186-191.
[Walse 2008] Walse, B.; Dufe, V.; Svensson, B.; Fritzson, I.; Dahlberg, L.; Khairoullina, A.; Wellmar, U.; Al-Karadaghi, S. The structures of human dihydroorotate dehydrogenase with and without inhibitor reveal conformational flexibility in the inhibitor and substrate binding sites (2008), Biochemistry, 47, 8929-8936.
[Deguchi 2008] Deguchi, M.; Kishino, J.; Hattori, M.; Furue, Y.; Yamamoto, M.; Mochizuki, I.; Iguchi, M.; Hirano, Y.; Hojou, K.; Nagira, M.; Nishitani, Y.; Okazaki, K.; Yasui, K.; Arimura, A. Suppression of immunoglobulin production by a novel dihydroorotate dehydrogenase inhibitor, S-2678 (2008), Eur. J. Pharmacol., 601, 163-170.
[Patel 2008] Patel, V.; Booker, M.; Kramer, M.; Ross, L.; Celatka, C.; Kennedy, L.; Dvorin, J.; Duraisingh, M.; Sliz, P.; Wirth, D.; Clardy, J. Identification and characterization of small molecule inhibitors of Plasmodium falciparum dihydroorotate dehydrogenase (2008), J. Biol. Chem., 283, 35078-35085.
[Deng 2009] Deng, X.; Gujjar, R.; El Mazouni, F.; Kaminsky, W.; Malmquist, N.A.; Goldsmith, E.J.; Rathod, P.K.; Phillips, M.A. Structural plasticity of malaria dihydroorotate dehydrogenase allows selective binding of diverse chemical scaffolds (2009), J. Biol. Chem., 284, 26999-27009.
[Baumann 2009] Baumann, P.; Mandl-Weber, S.; Vรถlkl, A.; Adam, C.; Bumeder, I.; Oduncu, F.; Schmidmaier, R. Dihydroorotate dehydrogenase inhibitor A771726 (leflunomide) induces apoptosis and diminishes proliferation of multiple myeloma cells (2009), Mol. Cancer Ther., 8, 366-375.
[Ojha 2010] Ojha, P.K.; Roy, K. Chemometric modeling, docking and in silico design of triazolopyrimidine-based dihydroorotate dehydrogenase inhibitors as antimalarials (2010), Eur. J. Med. Chem., 45, 4645-4656.
[Phillips 2010] Phillips, M.A.; Rathod, P.K. Plasmodium dihydroorotate dehydrogenase: a promising target for novel anti-malarial chemotherapy (2010), Infect. Disord. Drug Targets, 10, 226-239.
[Gujjar 2009] Gujjar, R.; Marwaha, A.; El Mazouni, F.; White, J.; White, K.L.; Creason, S.; Shackleford, D.M.; Baldwin, J.; Charman, W.N.; Buckner, F.S.; Charman, S.; Rathod, P.K.; Phillips, M.A. Identification of a metabolically stable triazolopyrimidine-based dihydroorotate dehydrogenase inhibitor with antimalarial activity in mice (2009), J. Med. Chem., 52, 1864-1872.
[Bedingfield 2012] Bedingfield, P.T.; Cowen, D.; Acklam, P.; Cunningham, F.; Parsons, M.R.; McConkey, G.A.; Fishwick, C.W.; Johnson, A.P. Factors influencing the specificity of inhibitor binding to the human and malaria parasite dihydroorotate dehydrogenases (2012), J. Med. Chem., 55, 5841-5850.
[Hortua Triana 2012] Hortua Triana, M.A.; Huynh, M.H.; Garavito, M.F.; Fox, B.A.; Bzik, D.J.; Carruthers, V.B.; Loeffler, M.; Zimmermann, B.H. Biochemical and molecular characterization of the pyrimidine biosynthetic enzyme dihydroorotate dehydrogenase from Toxoplasma gondii (2012), Mol. Biochem. Parasitol., 184, 71-81.
[Munier-Lehmann 2015] Munier-Lehmann, H.; Lucas-Hourani, M.; Guillou, S.; Helynck, O.; Zanghi, G.; Noel, A.; Tangy, F.; Vidalain, P.O.; Janin, Y.L. Original 2-(3-alkoxy-1H-pyrazol-1-yl)pyrimidine derivatives as inhibitors of human dihydroorotate dehydrogenase (DHODH) (2015), J. Med. Chem., 58, 860-877.
[Stocks 2014] Stocks, P.A.; Barton, V.; Antoine, T.; Biagini, G.A.; Ward, S.A.; ONeill, P.M. Novel inhibitors of the Plasmodium falciparum electron transport chain (2014), Parasitology, 141, 50-65.
[Petrovic 2020] Petrovic, M.; Roschger, C.; Chaudary, S.; Zierer, A.; Mladenovic, M.; Jakovljevic, K.; Markovic, V.; Botta, B.; Joksovic, M. Potent human dihydroorotate dehydrogenase inhibitory activity of new quinoline-4-carboxylic acids derived from phenolic aldehydes synthesis, cytotoxicity, lipophilicity and molecular docking studies (2020), Bioorg. Chem., 105, 104373 .
[Calil 2019] Calil, F.A.; David, J.S.; Chiappetta, E.R.C.; Fumagalli, F.; Mello, R.B.; Leite, F.H.A.; Castilho, M.S.; Emery, F.S.; Nonato, M.C. Ligand-based design, synthesis and biochemical evaluation of potent and selective inhibitors of Schistosoma mansoni dihydroorotate dehydrogenase (2019), Eur. J. Med. Chem., 167, 357-366 .
[Garavito 2019] Garavito, M.F.; Narvaez-Ortiz, H.Y.; Pulido, D.C.; Loeffler, M.; Judelson, H.S.; Restrepo, S.; Zimmermann, B.H. Phytophthora infestans dihydroorotate dehydrogenase is a potential target for chemical control - a comparison with the enzyme from Solanum tuberosum (2019), Front. Microbiol., 10, 1479 .
[Hartuti 2021] Hartuti, E.D.; Sakura, T.; Tagod, M.S.O.; Yoshida, E.; Wang, X.; Mochizuki, K.; Acharjee, R.; Matsuo, Y.; Tokumasu, F.; Mori, M.; Waluyo, D.; Shiomi, K.; Nozaki, T.; Hamano, S.; Shiba, T.; Kita, K.; Inaoka, D.K. Identification of 3,4-dihydro-2H,6H-pyrimido[1,2-c][1,3]benzothiazin-6-imine derivatives as novel selective inhibitors of Plasmodium falciparum dihydroorotate dehydrogenase (2021), Int. J. Mol. Sci., 22, 7236 .
[Madak 2018] Madak, J.; Cuthbertson, C.; Miyata, Y.; Tamura, S.; Petrunak, E.; Stuckey, J.; Han, Y.; He, M.; Sun, D.; Showalter, H.; Neamati, N. Design, synthesis, and biological evaluation of 4-quinoline carboxylic acids as inhibitors of dihydroorotate dehydrogenase (2018), J. Med. Chem., 61, 5162-5186 .